Dolichol kinase (gene DOLK, UniProt Q9UPQ8, HMDBP09153, locus 9q34.11); also called Transmembrane protein 15

Organism: Homo sapiens
Type: enzyme
EC: 2.7.1.108
Location: Multi-pass membrane protein (Potential); Endoplasmic reticulum membrane
General function: Lipid transport and metabolism
Specific function: Involved in the synthesis of the sugar donor Dol-P-Man which is required in the synthesis of N-linked and O-linked oligosaccharides and for that of GPI anchors (By similarity).

Reactions
reaction R01018 (experimental data)

Associated metabolites
Dolichol-20; CDP; Cytidine triphosphate

Pathways
N-Glycan biosynthesis (map00510)

Gene Ontology
Biological process: dolichyl monophosphate biosynthetic process; post-translational protein modification; protein N-linked glycosylation via asparagine; dolichyl diphosphate biosynthetic process
Cellular component: integral to endoplasmic reticulum membrane
Molecular function: dolichol kinase activity

References
PMID 15489334, PMID 15164053, PMID 12975309, PMID 10470851, PMID 12213788, PMID 16923818, PMID 17273964